3-Hydroxyisobutyric Aciduria (SMP0000522, PW000498)

Organism: Homo sapiens
Category: Metabolite Pathway / Disease

Description
3-Hydroxyisobutyric aciduria, also called HIBA, is an extremely rare inherited inborn error of metabolism (IEM) of valine metabolism. Only 12-13 patients have been identified with this condition. It is an autosomal recessive disorder that may be caused, in some cases, by a defective aldehyde dehydrogenase 6 family member A1 (ALDH6A1) gene which codes for methylmalonate semialdehyde dehydrogenase (MMSDH). MMSDH is a mitochondrial methylmalonate semialdehyde dehydrogenase that plays a role in the valine and pyrimidine catabolism. This protein catalyzes the irreversible oxidative decarboxylation of malonate and methylmalonate semialdehydes to acetyl- and propionyl-CoA. Another possible cause of the disorder is a mutation in 3-hydroxyisobutyrate dehydrogenase, a mitochondrial enzyme which catalyzes the conversion of 3-hydroxyisobutyrate into methylmalonic semialdehyde, or in the conversion of the semialdehyde to propionyl-CoA. Individuals with this disorder have very high levels of 3-hydroxyisobutyric acid secreted in their urine. Other indications of organic acidemia are also present. Signs and symptoms of 3-hydroxyisobutyric aciduria include developmental delay, dysmorphic facial features, and brain abnormalities. The excretion of 3-hydroxyisobutyric acid in the urine can range from 170 to 390 mmol/mol of creatinine. Concentrations of free carnitine are also low, and esterified carnitine can be elevated in patients. Protein-restricted diets and carnitine supplementation have been tried with varying degrees of success.

Reactions and transport
1. Oxoglutaric acid + L-Leucine => Ketoleucine + L-Glutamic acid; catalysed by Branched-chain-amino-acid aminotransferase, cytosolic (BCAT1); EC 2.6.1.42; in Cytosol
2. 3-Hydroxyisovaleryl-CoA => Water + 3-Methylcrotonyl-CoA; catalysed by Enoyl-CoA hydratase, mitochondrial (ECHS1); EC 4.2.1.17; in Mitochondrion
3. Oxoglutaric acid + L-Valine => α-Ketoisovaleric acid + L-Glutamic acid; catalysed by Branched-chain-amino-acid aminotransferase, cytosolic (BCAT1); EC 2.6.1.42; in Cytosol
4. Oxoglutaric acid + L-Isoleucine => 3-Methyl-2-oxovaleric acid + L-Glutamic acid; catalysed by Branched-chain-amino-acid aminotransferase, cytosolic (BCAT1); EC 2.6.1.42; in Cytosol
5. Oxoglutaric acid + (S)-beta-Aminoisobutyric acid <=> L-Glutamic acid + (S)-Methylmalonic acid semialdehyde; catalysed by 4-aminobutyrate aminotransferase, mitochondrial (ABAT); in Mitochondrion
6. NAD + Water + (S)-Methylmalonic acid semialdehyde + Coenzyme A => Propionyl-CoA + Hydrogen carbonate + NADH; catalysed by Methylmalonate-semialdehyde dehydrogenase [acylating], mitochondrial (ALDH6A1); in Mitochondrion
7. Adenosine triphosphate + 3-Methylcrotonyl-CoA + Hydrogen carbonate => 3-Methylglutaconyl-CoA + Adenosine diphosphate; catalysed by Methylcrotonoyl-CoA carboxylase beta chain, mitochondrial (MCCC2), Methylcrotonoyl-CoA carboxylase subunit alpha, mitochondrial (MCCC1); EC 6.4.1.4; in Cytosol
8. Water + 3-Methylglutaconyl-CoA => 3-Hydroxy-3-methylglutaryl-CoA; catalysed by Methylglutaconyl-CoA hydratase, mitochondrial (AUH); EC 4.2.1.18; in Mitochondrion
9. 3-Hydroxy-3-methylglutaryl-CoA => Acetyl-CoA; catalysed by Hydroxymethylglutaryl-CoA lyase, mitochondrial (HMGCL); EC 4.1.3.4; in Mitochondrion
10. 2 Acetyl-CoA => Acetoacetyl-CoA + Coenzyme A; catalysed by Acetyl-CoA acetyltransferase, mitochondrial (ACAT1); EC 2.3.1.9; in Mitochondrion
11. Acetoacetyl-CoA + Water + Acetyl-CoA => Coenzyme A + 3-Hydroxy-3-methylglutaryl-CoA; catalysed by Hydroxymethylglutaryl-CoA synthase, mitochondrial (HMGCS2); EC 2.3.3.10; in Mitochondrion
12. 3-Hydroxy-3-methylglutaryl-CoA => Acetoacetic acid; catalysed by Hydroxymethylglutaryl-CoA lyase, mitochondrial (HMGCL); EC 4.1.3.4; in Mitochondrial Matrix
13. Adenosine triphosphate + Propionyl-CoA + Hydrogen carbonate => S-Methylmalonyl-CoA + Adenosine diphosphate + Phosphate; catalysed by Propionyl-CoA carboxylase beta chain, mitochondrial (PCCB), Propionyl-CoA carboxylase alpha chain, mitochondrial (PCCA); EC 6.4.1.3; in Mitochondrion
14. S-Methylmalonyl-CoA => R-Methylmalonyl-CoA; in Mitochondrion
15. R-Methylmalonyl-CoA => Succinyl-CoA; in Mitochondrion
16. Succinyl-CoA + Acetoacetic acid => Acetoacetyl-CoA + Succinic acid; catalysed by Succinyl-CoA:3-ketoacid coenzyme A transferase 1, mitochondrial (OXCT1); EC 2.8.3.5; in Mitochondrion
17. Water + (S)-Methylmalonic acid semialdehyde + Oxygen => Methylmalonic acid + Hydrogen peroxide; catalysed by Aldehyde oxidase (AOX1); in Mitochondrion
18. Methylmalonic acid => R-Methylmalonyl-CoA; in Mitochondrion
19. NAD + Water + (S)-Methylmalonic acid semialdehyde => Methylmalonic acid + NADH; catalysed by Aldehyde dehydrogenase, mitochondrial (ALDH2); EC 1.2.1.3; in Mitochondrion
20. 3-Methyl-2-oxovaleric acid + Thiamine pyrophosphate => Carbon dioxide + 2-Methyl-1-hydroxypropyl-ThPP; catalysed by 2-oxoisovalerate dehydrogenase (BCKDHB, BCKDHA); EC 1.2.4.4; in Mitochondrion
21. 2-Methyl-1-hydroxypropyl-ThPP => S-(2-Methylpropionyl)-dihydrolipoamide-E; in Mitochondrial Matrix
22. Coenzyme A + S-(2-Methylpropionyl)-dihydrolipoamide-E => Isobutyryl-CoA + Dihydrolipoamide; catalysed by Lipoamide acyltransferase component of branched-chain alpha-keto acid dehydrogenase complex, mitochondrial (DBT); EC 2.3.1.168; in Mitochondrion
23. Isobutyryl-CoA + electron-transfer flavoprotein => Reduced electron-transfer flavoprotein + Methacrylyl-CoA; catalysed by Short/branched chain specific acyl-CoA dehydrogenase, mitochondrial (ACADSB), Short-chain specific acyl-CoA dehydrogenase, mitochondrial (ACADS), Isobutyryl-CoA dehydrogenase, mitochondrial (ACAD8); EC 1.3.8.1; in Mitochondrion
24. Water + Methacrylyl-CoA => (S)-3-Hydroxyisobutyryl-CoA; catalysed by Enoyl-CoA hydratase, mitochondrial (ECHS1); EC 4.2.1.17; in Mitochondrion
25. Water + (S)-3-Hydroxyisobutyryl-CoA => Coenzyme A + (S)-3-Hydroxyisobutyric acid; catalysed by 3-hydroxyisobutyryl-CoA hydrolase, mitochondrial (HIBCH); EC 3.1.2.4; in Mitochondrion
26. NAD + (S)-3-Hydroxyisobutyric acid => (S)-Methylmalonic acid semialdehyde + Hydrogen Ion + NADH; catalysed by Enoyl-CoA hydratase, mitochondrial (ECHS1), 3-hydroxyisobutyrate dehydrogenase, mitochondrial (HIBADH); EC 1.1.1.31; in Mitochondrion
27. Isobutyryl-CoA + electron-transfer flavoprotein <=> Reduced electron-transfer flavoprotein + Methacrylyl-CoA; catalysed by Medium-chain specific acyl-CoA dehydrogenase, mitochondrial (ACADM); EC 1.3.8.7; in Mitochondrion
28. Dihydrolipoamide [Mitochondrion] + NAD [Mitochondrion] => Lipoamide [Mitochondrion] + NADH [Mitochondrial Matrix] + Hydrogen Ion [Mitochondrion]; catalysed by Dihydrolipoyl dehydrogenase E3 (DLD) in Mitochondrial Matrix; EC 1.8.1.4
29. Lipoamide => S-(2-Methylpropionyl)-dihydrolipoamide-E; catalysed by 2-oxoisovalerate dehydrogenase subunit beta, mitochondrial (BCKDHB), 2-oxoisovalerate dehydrogenase subunit alpha, mitochondrial (BCKDHA); EC 1.2.4.4; in Mitochondrial Matrix
30. Lipoamide + 2-Methyl-1-hydroxypropyl-ThPP => Thiamine pyrophosphate + S-(2-Methylbutanoyl)-dihydrolipoamide; catalysed by 2-oxoisovalerate dehydrogenase subunit beta, mitochondrial (BCKDHB), 2-oxoisovalerate dehydrogenase subunit alpha, mitochondrial (BCKDHA); EC 1.2.4.4; in Cytosol
31. Coenzyme A + S-(2-Methylbutanoyl)-dihydrolipoamide => 2-Methylbutyryl-CoA + Dihydrolipoamide; catalysed by Lipoamide acyltransferase component of branched-chain alpha-keto acid dehydrogenase complex, mitochondrial (DBT); EC 2.3.1.168; in Mitochondrion
32. 2-Methylbutyryl-CoA + electron-transfer flavoprotein => Tiglyl-CoA + Reduced electron-transfer flavoprotein; catalysed by Short/branched chain specific acyl-CoA dehydrogenase, mitochondrial (ACADSB), Short-chain specific acyl-CoA dehydrogenase, mitochondrial (ACADS); EC 1.3.8.1; in Mitochondrion
33. Water + Tiglyl-CoA => 2-Methyl-3-hydroxybutyryl-CoA; catalysed by Enoyl-CoA hydratase, mitochondrial (ECHS1); EC 4.2.1.17; in Mitochondrion
34. NAD + 2-Methyl-3-hydroxybutyryl-CoA <=> 2-Methylacetoacetyl-CoA + NADH; catalysed by 3-hydroxyacyl-CoA dehydrogenase type-2 (HSD17B10); in Mitochondrion
35. Coenzyme A + 2-Methylacetoacetyl-CoA => Propionyl-CoA + Acetyl-CoA; catalysed by 3-ketoacyl-CoA thiolase, mitochondrial (ACAA2); EC 2.3.1.16; in Mitochondrion
36. 2-Methylbutyryl-CoA + electron-transfer flavoprotein <=> Tiglyl-CoA + Reduced electron-transfer flavoprotein; catalysed by Medium-chain specific acyl-CoA dehydrogenase, mitochondrial (ACADM); EC 1.3.8.7; in Mitochondrion
37. α-Ketoisovaleric acid + Thiamine pyrophosphate => Carbon dioxide + 2-Methyl-1-hydroxypropyl-ThPP; catalysed by 2-oxoisovalerate dehydrogenase (BCKDHA, BCKDHB); EC 1.2.4.4; in Cytosol
38. Ketoleucine + Thiamine pyrophosphate => Carbon dioxide + 3-Methyl-1-hydroxybutyl-ThPP; catalysed by 2-oxoisovalerate dehydrogenase (BCKDHB, BCKDHA); EC 1.2.4.4; in Mitochondrion
39. 3-Methyl-1-hydroxybutyl-ThPP + 2-Methyl-1-hydroxypropyl-ThPP => Thiamine pyrophosphate; catalysed by 2-oxoisovalerate dehydrogenase subunit alpha, mitochondrial (BCKDHA), 2-oxoisovalerate dehydrogenase subunit beta, mitochondrial (BCKDHB); EC 1.2.4.4; in Mitochondrial Matrix
40. 3-Methyl-1-hydroxybutyl-ThPP + Lipoamide => S-(3-Methylbutanoyl)-dihydrolipoamide-E; catalysed by 2-oxoisovalerate dehydrogenase subunit alpha, mitochondrial (BCKDHA), 2-oxoisovalerate dehydrogenase subunit beta, mitochondrial (BCKDHB); EC 1.2.4.4; in Mitochondrial Matrix
41. S-(3-Methylbutanoyl)-dihydrolipoamide-E + Coenzyme A => Isovaleryl-CoA + Dihydrolipoamide; catalysed by Lipoamide acyltransferase component of branched-chain alpha-keto acid dehydrogenase complex, mitochondrial (DBT); EC 2.3.1.168; in Mitochondrion
42. electron-transfer flavoprotein + Isovaleryl-CoA => Reduced electron-transfer flavoprotein + 3-Methylcrotonyl-CoA; catalysed by Isovaleryl-CoA dehydrogenase, mitochondrial (IVD); EC 1.3.8.4; in Mitochondrion
43. electron-transfer flavoprotein + Isovaleryl-CoA <=> Reduced electron-transfer flavoprotein + 3-Methylcrotonyl-CoA; catalysed by Medium-chain specific acyl-CoA dehydrogenase, mitochondrial (ACADM); EC 1.3.8.7; in Mitochondrion

Linked pathways
Pyrimidine Metabolism (SMP0000046) via (S)-beta-Aminoisobutyric acid; Citric Acid Cycle (SMP0000057) via Acetyl-CoA, Succinyl-CoA; Propanoate Metabolism (SMP0000016) via Propionyl-CoA

Proteins
3-hydroxyisobutyrate dehydrogenase, mitochondrial (HIBADH, P31937); Enoyl-CoA hydratase, mitochondrial (ECHS1, P30084); Isovaleryl-CoA dehydrogenase, mitochondrial (IVD, P26440); Medium-chain specific acyl-CoA dehydrogenase, mitochondrial (ACADM, P11310); Short-chain specific acyl-CoA dehydrogenase, mitochondrial (ACADS, P16219); Aldehyde oxidase (AOX1, Q06278); 3-hydroxyacyl-CoA dehydrogenase type-2 (HSD17B10, Q99714); Short/branched chain specific acyl-CoA dehydrogenase, mitochondrial (ACADSB, P45954); Methylmalonate-semialdehyde dehydrogenase [acylating], mitochondrial (ALDH6A1, Q02252); Dihydrolipoyl dehydrogenase, mitochondrial (DLD, P09622); Aldehyde dehydrogenase, mitochondrial (ALDH2, P05091); Hydroxymethylglutaryl-CoA lyase, mitochondrial (HMGCL, P35914); Branched-chain-amino-acid aminotransferase, cytosolic (BCAT1, P54687); 2-oxoisovalerate dehydrogenase subunit alpha, mitochondrial (BCKDHA, P12694); 2-oxoisovalerate dehydrogenase subunit beta, mitochondrial (BCKDHB, P21953); 3-ketoacyl-CoA thiolase, mitochondrial (ACAA2, P42765); Hydroxymethylglutaryl-CoA synthase, mitochondrial (HMGCS2, P54868); Acetyl-CoA acetyltransferase, mitochondrial (ACAT1, P24752); Methylcrotonoyl-CoA carboxylase subunit alpha, mitochondrial (MCCC1, Q96RQ3); Methylcrotonoyl-CoA carboxylase beta chain, mitochondrial (MCCC2, Q9HCC0); 4-aminobutyrate aminotransferase, mitochondrial (ABAT, P80404); Propionyl-CoA carboxylase alpha chain, mitochondrial (PCCA, P05165); Propionyl-CoA carboxylase beta chain, mitochondrial (PCCB, P05166); Succinyl-CoA:3-ketoacid coenzyme A transferase 1, mitochondrial (OXCT1, P55809); 3-hydroxyisobutyryl-CoA hydrolase, mitochondrial (HIBCH, Q6NVY1); Isobutyryl-CoA dehydrogenase, mitochondrial (ACAD8, Q9UKU7); Methylglutaconyl-CoA hydratase, mitochondrial (AUH, Q13825); Lipoamide acyltransferase component of branched-chain alpha-keto acid dehydrogenase complex, mitochondrial (DBT, P11182)

Metabolites
(S)-3-Hydroxyisobutyric acid; (S)-3-Hydroxyisobutyryl-CoA; (S)-Methylmalonic acid semialdehyde; (S)-beta-Aminoisobutyric acid; 2-Methyl-1-hydroxypropyl-ThPP; 2-Methyl-3-hydroxybutyryl-CoA; 2-Methylacetoacetyl-CoA; 2-Methylbutyryl-CoA; 3-Hydroxy-3-methylglutaryl-CoA; 3-Hydroxyisovaleryl-CoA; 3-Methyl-1-hydroxybutyl-ThPP; 3-Methyl-2-oxovaleric acid; 3-Methylcrotonyl-CoA; 3-Methylglutaconyl-CoA; Acetoacetic acid; Acetoacetyl-CoA; Acetyl-CoA; Adenosine diphosphate; Adenosine triphosphate; Carbon dioxide; Coenzyme A; Dihydrolipoamide; Hydrogen Ion; Hydrogen carbonate; Hydrogen peroxide; Isobutyryl-CoA; Isovaleryl-CoA; Ketoleucine; L-Glutamic acid; L-Isoleucine; L-Leucine; L-Valine; Lipoamide; Methacrylyl-CoA; Methylmalonic acid; NAD; NADH; Oxoglutaric acid; Oxygen; Phosphate; Propionyl-CoA; R-Methylmalonyl-CoA; Reduced electron-transfer flavoprotein; S-(2-Methylbutanoyl)-dihydrolipoamide; S-(2-Methylpropionyl)-dihydrolipoamide-E; S-(3-Methylbutanoyl)-dihydrolipoamide-E; S-Methylmalonyl-CoA; Succinic acid; Succinyl-CoA; Thiamine pyrophosphate; Tiglyl-CoA; Water; electron-transfer flavoprotein; α-Ketoisovaleric acid

References
PMID 1956714, PMID 21104317, PMID 22326532, PMID 2365818, PMID 8651316, PMID 21844576, PMID 1420356, PMID 14702039, PMID 8406489, PMID 3693355, PMID 3278312, PMID 8617516